N(7)-methylguanine-tRNA biosynthesis in Xanthomonas campestris pv. campestris (strain 8004)

Class: tRNA modification

Member: tRNA (guanine-N(7)-)-methyltransferase, gene trmB (XC_1014), UniProt Q4UXY5, EC 2.1.1.33
  guanosine(46) in tRNA + S-adenosyl-L-methionine = N(7)-methylguanosine(46) in tRNA + S-adenosyl-L-homocysteine [RHEA:42708]
  Function: Catalyzes the formation of N(7)-methylguanine at position 46 (m7G46) in tRNA.
  Evidence for the pathway: by sequence model
